# (Z)-2-methylureidoacrylate amidohydrolase
KEGG reaction R12623

Equation:
Methylureidoacrylate + H2O <=> Methylaminoacrylate + CO2 + Ammonia

Compounds:
- H2O (C00001, H2O)
- CO2 (C00011, CO2)
- Ammonia (C00014, NH3)
- Methylaminoacrylate (C20255, C4H7NO2)
- Methylureidoacrylate (C20256, C5H8N2O3)

Substrate-product pairs:
- Methylaminoacrylate / Methylureidoacrylate (RC02737)

Enzymes:
- ureidoacrylate amidohydrolase (EC 3.5.1.110)

Comment:
- two-step reaction (see R12624+R07316)
